Fluconazole-Induced Protein Changes in Osteogenic and Immune Metabolic Pathways of Dental Pulp Mesenchymal Stem Cells of Osteopetrosis Patients
Fluconazole-Induced Protein Changes in Osteogenic and Immune Metabolic Pathways of Dental Pulp Mesenchymal Stem Cells of Osteopetrosis Patients. Zikra Alkhayal, et al. Int J Mol Sci. 2023 Sep;24(18):13841. PMC10531073, F3

Ingenuity pathway analysis (IPA) showing protein–protein interactions of some of the 251 differentially expressed molecules between osteopetrosis cells treated with fluconazole and untreated cells as well as healthy control cells. Highlighted in pink or red colors are some of the implicated proteins from this study, with their expression fold-changes and p values indicated below each protein. Central to the network is ERK 1/2, with direct (solid lines) and indirect (broken lines) interactions with other osteogenesis-implicated molecules like ATPase, Annexin and Calceneurin. Other proteins without expression values below them represent molecules from the IPA database that altogether make up the non-canonical network. The network analysis was generated using the IPA program. (QIAGEN Inc., https://www.qiagenbioinformatics.com, accessed on 29 June 2023).

Candidate Homo sapiens genes, from OCR of the figure and alias matching: ATP2B3, MYADM, MB, ATP2A2, CPOX, PGAM4, ANXA5, PYGL, ANXA1, MSN, ANXA6, RB1, RAB10
